Pathway figure: Therapies targeting the PI3K/AKT/mTOR pathway
Paper: PIK3CA, and PTEN Aberrations in Early-Phase Trials with PI3K/AKT/mTOR Inhibitors: Experience with 1,656 Patients at MD Anderson Cancer Center. Filip Janku, et al. Cell Rep. ;6(2):377-387. PMC4409143, Figure 3

Caption: Therapies targeting the PI3K/AKT/mTOR pathway. Most patients (104, 76%) received mTORC1 inhibitor (rapalog)-based therapy, 20 (15%) PI3K inhibitor-based therapy, 6 (4.5%) dual PI3K and mTOR kinase inhibitor-based therapy, and 6 (4.5%) AKT inhibitor-based therapy.
